SAM and HD domain containing deoxynucleoside triphosphate triphosphohydrolase 1
Class: enzyme
Family: Nucleoside synthesis and metabolism
Genes: human SAMHD1; mouse Samhd1; rat Samhd1

Ligands:
NVP-BHG712 (inhibitor, inhibition; pKd 8.4; human; PMID 29928781)
TH6342 (inhibitor, inhibition; pIC50 5.2; human; PMID 38318365)